Organism: Homo sapiens

Complexes listed under this subunit:
1. [this subunit] x2 [PDB; PDB:8xqi, PDB:8xqj, PDB:8z74]

Subunit: APLNR